MNXR164418: RXN-9038.c.metaexp.CPD-12575_CPD-9493

Reaction: UDP (MNXM1102128) + H(+) (MNXM1) + soyasapogenol E-23-O-beta-D-glucoside (MNXM82513) = UDP-alpha-D-glucose (MNXM1364019) + soyasapogenol E (MNXM739133)
Mass and charge balanced.
Compounds:
- UDP (MNXM1102128; chebi:58223), C9H11N2O12P2, charge -3, SMILES O=C1C=CN([C@@H]2O[C@H](COP(=O)([O-])OP(=O)([O-])[O-])[C@@H](O)[C@H]2O)C(=O)N1
- H(+) (MNXM1; mnx:PROTON), H, charge 1, SMILES [H+]
- soyasapogenol E-23-O-beta-D-glucoside (MNXM82513; metacycM:CPD-9493), C36H58O8, charge 0, SMILES CC1(C)CC(=O)[C@]2(C)CC[C@]3(C)C(=CC[C@@H]4[C@@]5(C)CC[C@H](O)[C@](C)(CO[C@@H]6O[C@H](CO)[C@@H](O)[C@H](O)[C@H]6O)[C@@H]5CC[C@]43C)[C@@H]2C1
- UDP-alpha-D-glucose (MNXM1364019; chebi:58885), C15H22N2O17P2, charge -2, SMILES O=C1C=CN([C@@H]2O[C@H](COP(=O)([O-])OP(=O)([O-])O[C@H]3O[C@H](CO)[C@@H](O)[C@H](O)[C@H]3O)[C@@H](O)[C@H]2O)C(=O)N1
- soyasapogenol E (MNXM739133; chebi:62444), C30H48O3, charge 0, SMILES CC1(C)CC(=O)[C@]2(C)CC[C@]3(C)C(=CC[C@@H]4[C@@]5(C)CC[C@H](O)[C@](C)(CO)[C@@H]5CC[C@]43C)[C@@H]2C1
EC numbers: 2.4.1; 2.4.1.-

The same reaction in each source database:
- MetaCyc RXN-19690: UDP-alpha-D-glucose + soyasapogenol E => soyasapogenol E-23-O-beta-D-glucoside + UDP + H+
- ModelSEED rxn37403 (RXN-9038.c.metaexp.CPD-12575_CPD-9493): UDP-glucose + Soyasapogenol E = UDP + 23-Glc-soyasapogenol E
